NR3C2-SSRP1 complex
Homo sapiens, CORUM

Formation of the NR3C2-SSRP1 complex occurs in an aldosterone-dependent manner.

Synonyms: MR-SSRP1 complex
Functions: nucleus; regulation of DNA-templated transcription; cellular response to mineralocorticoid stimulus
Drugs: Using luciferase reporter gene experiments, it was shown that SSRP1 represses MR transactivation in HEK293 cells but it augmented aldosterone-induced MR activity in rat cardiac myoblast cells (H9c2 cells) (PMID: 25000480). Spironolactone inhibits transactivation activity of the complex.
Cell line: HEK293 cells
Purification: phage display; fluorescence microscopy
Reference: PMID 25000480

Subunits (2):
- NR3C2 (nuclear receptor subfamily 3 group C member 2): Mineralocorticoid receptor
- SSRP1 (structure specific recognition protein 1): FACT complex subunit SSRP1
